Decrease, neural network maturation
Key event 2377, AOP-Wiki

Level of organisation: Tissue
Upstream events: Decrease of synaptogenesis
Downstream events: Locomotor function. Impaired; Impairment, Learning and memory

Part of:
- Decreased thyroid hormone levels in the brain regulated via transport, metabolism and TR activation leading to decreased cognition and motor function (AOP 610, as key event)